Relations of Homo sapiens HDAC11 in Comparative Toxicogenomics Database, through Pathway Commons
Gene-to-gene relations here were derived automatically, often by joining two papers through a shared chemical. They need not mean that one gene acts on the other.

HDAC11 has its expression controlled by EGF [PMID 24758408]; PPARA [PMID 19710929].
HDAC11 is affected by 17beta-estradiol [PMID 22574217, 24758408]; 3-methylcholanthrene [PMID 20348232]; CGP 52608 [PMID 28238834]; acrylamide [PMID 28959563, 32763439]; all-trans-retinoic acid [PMID 17218384]; aristolochic acid A [PMID 33212167]; benzo[a]pyrene [PMID 27901495]; cadmium dichloride [PMID 26472689]; calcitriol [PMID 21592394]; cisplatin [PMID 27392435]; crocidolite asbestos [PMID 23634900]; curcumin [PMID 26409325]; dicrotophos [PMID 28302478]; hydrogen peroxide [PMID 23410634]; menadione [PMID 23410634]; paracetamol [PMID 29067470]; pirinixic acid [PMID 19710929]; sulforaphane [PMID 31838189]; tert-butyl hydroperoxide [PMID 23410634]; testosterone [PMID 21592394]; valproic acid [PMID 29154799, 29501571].
HDAC11 is in a complex with AHR; RORA.